CBP4 (SGD:S000003406)
GO-CAM causal activity model. Organism: Saccharomyces cerevisiae S288C.

Annotated activities:
- CBP4 has no recorded molecular function [no data found: GO_REF:0000015]
- CBP4 acts in mitochondrial respiratory chain complex III assembly [mutant phenotype: PMID 15759116]
Other statements:
- CBP4 (located in mitochondrial membrane) [direct assay: PMID 8063753]
- CBP4 (located in mitochondrion) [direct assay: PMID 8063753]